Examples of IGF-targeted agents
Insulin-Like Growth Factor (IGF) Pathway Targeting in Cancer: Role of the IGF Axis and Opportunities for Future Combination Studies. Aaron Simpson, et al. Target Oncol. 2017;12(5):571-597. PMC5610669, F3

Examples of IGF-targeted agents. Anti-IGF-1R mAbs block ligand–receptor interactions and induce receptor internalization and degradation [–]. Small molecule TKIs bind to the receptor tyrosine kinase domain and block signaling downstream of IGF-1R and INSR [–]. IGF ligand-neutralizing mAbs bind to and neutralize both IGF ligands, thereby blocking the activation of IGF-1R and INSR-A [, ]. Agents shown in gray have only been evaluated preclinically. Agents in italics are in ongoing clinical trials as monotherapy or in combination with other anti-cancer treatments. Clinical development of all other agents shown has been terminated. IGF-1/−2 insulin-like growth factor ligand 1/2, IGF-1R type 1 IGF receptor, INSR insulin receptor, mAb monoclonal antibody, TKI tyrosine kinase inhibitor

Text mining of the figure suggests these Homo sapiens genes: IGF1, IGF2, IGF1R
